Regulation of heart looping enabled by tbx2a and tbx2b Drer
Organism: Danio rerio
Type: Gene Ontology causal activity model

Activities:
1. activity of tbx2a [PMID 41392312]
   is causally upstream of or within regulation of heart looping [PMID 41392312]
2. activity of tbx2b [PMID 41392312]
   is causally upstream of or within regulation of heart looping [PMID 41392312]

Gene products: tbx2a, tbx2b